KCNA4 (Homo sapiens): relations recorded in PhosphoSitePlus

KCNA4 has its phosphorylation controlled by PRKACA [PMID 15955806].